Chlorogenic acid biosynthesis

Source: MetaCrop pathway diagram (crop plants)
Compartment: cytosol

Processes:
1. L-phenylalanine <=> NH3 + trans-cinnamate
   catalysed by: EC 4.3.1.5 (now EC 4.3.1.23, 4.3.1.24 and 4.3.1.25)
2. NADPH + O2 + trans-cinnamate => NADP+ + 4-coumarate
   catalysed by: EC 1.14.13.11 (now EC 1.14.14.91)
3. ATP + CoA + 4-coumarate => PP + AMP + 4-coumaroyl-CoA
   catalysed by: 4-coumarate--CoA ligase (EC 6.2.1.12)
4. NADPH + O2 + 4-coumaroylshikimate <=> NADP+ + 5-O-caffeoylshikimate
   catalysed by: EC 1.14.13.36 (now EC 1.14.14.96)
5. 5-O-caffeoylshikimate + CoA <=> caffeoyl-CoA + shikimate
   catalysed by: shikimate O-hydroxycinnamoyltransferase (EC 2.3.1.133)
6. shikimate + 4-coumaroyl-CoA <=> 4-coumaroylshikimate + CoA
   catalysed by: shikimate O-hydroxycinnamoyltransferase (EC 2.3.1.133)
7. caffeoyl-CoA + quinate <=> CoA + chlorogenic acid
   catalysed by: quinate O-hydroxycinnamoyltransferase (EC 2.3.1.99)
